Curated chemical-gene interactions, Comparative Toxicogenomics Database
Organism: Mus musculus

Interactions in context:
- the compound inhibits the reaction [lipopolysaccharide, Escherichia coli O111 B4 results in increased expression of IFNG protein] (PMID 29289488)
- the compound inhibits the reaction [lipopolysaccharide, Escherichia coli O111 B4 results in increased expression of IL6 protein] (PMID 29289488)
- the compound inhibits the reaction [lipopolysaccharide, Escherichia coli O111 B4 results in increased phosphorylation of IRF3 protein] (PMID 29289488)
- the compound inhibits the reaction [lipopolysaccharide, Escherichia coli O111 B4 results in decreased expression of NFKBIA protein] (PMID 29289488)
- the compound binds to and results in increased activity of OR5D18 protein (PMID 21142015)
- the compound inhibits the reaction [lipopolysaccharide, Escherichia coli O111 B4 results in increased expression of TLR4 protein] (PMID 29289488)
- the compound inhibits the reaction [lipopolysaccharide, Escherichia coli O111 B4 results in increased expression of TNF protein] (PMID 29289488)

Effects on cell and tissue processes:
- the compound inhibits the reaction [lipopolysaccharide, Escherichia coli O111 B4 results in increased leukocyte migration involved in inflammatory response], in Liver (PMID 29289488)

Compound: zingerone (MeSH C013738)
